N-tetradecanoyl-(2S)-hydroxyglycine (cpd38266) in ModelSEED biochemistry

formula C16H30NO4, charge -1; SMILES CCCCCCCCCCCCCC(=O)N[C@@H](O)C(=O)[O-]; InChIKey KIPDAEACRNPJOL-HNNXBMFYSA-M

Synonyms: (2S)-hydroxy(myristoylamino)acetate; (2S)-hydroxy(tetradecanoylamino)acetate

ChEBI 142694

Formed in:
- O2 + 2 L-Ascorbate + N-tetradecanoylglycine => H2O + 2 H+ + 2 Ascorbate radical + N-tetradecanoyl-(2S)-hydroxyglycine (rxn54492)
Consumed in:
- N-tetradecanoyl-(2S)-hydroxyglycine <=> Glyoxalate + Myristamide (rxn54513)